A KEGG ortholog group

## Diseases
  Recurrent respiratory infections and failure to thrive with or without diarrhea (H02757)

## Functional classification
  KEGG Orthology (KO) > Brite Hierarchies > Protein families: genetic information processing > Membrane trafficking
  Membrane trafficking > Endoplasmic reticulum (ER) - Golgi transport > Forward pathways > PDI family proteins

Name of this ortholog: anterior gradient protein 2
KEGG ortholog K20356
Symbol: AGR2

## Genes in model organisms
  Homo sapiens (human): AGR2
  Mus musculus (house mouse): Agr2
  Rattus norvegicus (rat): Agr2
  Danio rerio (zebrafish): agr2

## Cross-references
  GO: 0002162

## References
  Wang Z et al. The adenocarcinoma-associated antigen, AGR2, promotes tumor growth, cell migration, and cellular transformation. Cancer Res 68:492-7 (2008) doi:10.1158/0008-5472.CAN-07-2930
